Ortholog: Partitiviridae RNA-directed RNA polymerase
KEGG ortholog K26688
Symbol: RdRp
